MNXR146810: Formaldehyde glutathione ligase (spontaneous)

Reaction: formaldehyde + glutathione = S-(hydroxymethyl)glutathione
Mass and charge balanced.
EC numbers: 1.1.1.284 (S-(hydroxymethyl)glutathione dehydrogenase); 4.4.1.22 (S-(hydroxymethyl)glutathione synthase)

The same reaction in each source database:
- BiGG FALGTHLs (Formaldehyde glutathione ligase (spontaneous)): Hydroxymethylglutathione = Formaldehyde + Reduced glutathione
- BiGG r1377 (S-(hydroxymethyl)glutathione synthase Methane metabolism): S-(hydroxymethyl)glutathione(1-) = Formaldehyde + Reduced glutathione
- KEGG R06982 (S-(hydroxymethyl)glutathione formaldehyde-lyase (glutathione-forming); S-(hydroxymethyl)glutathione synthase): Glutathione + Formaldehyde <=> S-(Hydroxymethyl)glutathione
- MetaCyc RXN-2961: S-(hydroxymethyl)glutathione <= formaldehyde + glutathione
- Rhea 22488: S-(hydroxymethyl)glutathione = glutathione + formaldehyde
- SABIO-RK 7488: Reduced glutathione + Formaldehyde = S-(Hydroxymethyl)glutathione
- ModelSEED rxn04791 (S-(hydroxymethyl)glutathione synthase; Gfa; R06982; S-(hydroxymethyl)glutathione formaldehyde-lyase; S-(hydroxymethyl)glutathione formaldehyde-lyase (glutathione-forming); formaldehyde glutathione ligase (spontaneous); glutathione-dependent formaldehyde-activating enzyme): GSH + Formaldehyde = S-(Hydroxymethyl)glutathione
- ModelSEED rxn28268 (RXN-2961.m; Gfa; S-(hydroxymethyl)glutathione formaldehyde-lyase; S-(hydroxymethyl)glutathione formaldehyde-lyase (glutathione-forming); S-(hydroxymethyl)glutathione synthase; formaldehyde glutathione ligase (spontaneous); glutathione-dependent formaldehyde-activating enzyme): S-(Hydroxymethyl)glutathione = GSH + Formaldehyde
- ModelSEED rxn32015 (S-(hydroxymethyl)glutathione synthase; Gfa; S-(hydroxymethyl)glutathione formaldehyde-lyase; S-(hydroxymethyl)glutathione formaldehyde-lyase (glutathione-forming); formaldehyde glutathione ligase (spontaneous); glutathione-dependent formaldehyde-activating enzyme; rxn1119_r): GSH + Formaldehyde = S-(Hydroxymethyl)glutathione
- VMH r1377: Reduced glutathione + formaldehyde => S-(hydroxymethyl)glutathione(1-)
